Organism: Homo sapiens
Source: CollecTRI2
Regulator class: candidate transcription cofactor
Content: signed links from curated resources and from text mining of abstracts (ExTRI2); counts in brackets are statements of an increase or a decrease

Targets with no sign in the literature, given a positive sign by the database's default rules (1):
- PPID (peptidylprolyl isomerase D): ExTRI2; PMID 31997103

Regulator: HSD17B10 (hydroxysteroid 17-beta dehydrogenase 10)
